GTF2H1 (general transcription factor IIH, polypeptide 1, 62kDa)
Signalling relations curated in SPIKE. Organism: Homo sapiens.

Member of: SSL2-TFIIH (complex); TFIIH (complex)
Interacts with: ERCC5 (IP) [PMID 16713569]; TP53 (IP) [PMID 16713569, 18354501]; GTF2E1 [PMID 18354501]; AR (IP) [PMID 16713569]; CCSER2 (Y2H) [PMID 16169070, 17145710]